OPY1 (SGD:S000000333)
GO-CAM causal activity model. Organism: Saccharomyces cerevisiae S288C.

Annotated activities:
- OPY1 acts in negative regulation of 1-phosphatidyl-1D-myo-inositol 4,5-bisphosphate biosynthetic process [genetic interaction: PMID 22562153]
- OPY1 has phosphatidylinositol-4,5-bisphosphate binding [direct assay: PMID 22562153]
Other statements:
- OPY1 (located in cytoplasm) [high throughput direct assay: PMID 14562095]
- OPY1 (located in mitochondrion) [high throughput direct assay: PMID 16823961]
- OPY1 (located in plasma membrane) [direct assay: PMID 22562153]